L-isoleucine biosynthesis in Afipia carboxidovorans (strain ATCC 49405 / DSM 1227 / KCTC 32145 / OM5) (Oligotropha carboxidovorans)

Class: Amino-acid biosynthesis

Sub-pathway: L-isoleucine from 2-oxobutanoate
Step 2 of 4: Ketol-acid reductoisomerase (NADP(+)), gene ilvC (OCAR_5292), UniProt B6JB83, EC 1.1.1.86
  (2R)-2,3-dihydroxy-3-methylbutanoate + NADP(+) = (2S)-2-acetolactate + NADPH + H(+) [RHEA:22068]
  (2R,3R)-2,3-dihydroxy-3-methylpentanoate + NADP(+) = (S)-2-ethyl-2-hydroxy-3-oxobutanoate + NADPH + H(+) [RHEA:13493]
  Cofactors: Mg(2+)
  Function: Involved in the biosynthesis of branched-chain amino acids (BCAA). Catalyzes an alkyl-migration followed by a ketol-acid reduction of (S)-2-acetolactate (S2AL) to yield (R)-2,3-dihydroxy-isovalerate. In the isomerase reaction, S2AL is rearranged via a Mg-dependent methyl migration to produce 3-hydroxy-3-methyl-2-ketobutyrate (HMKB). In the reductase reaction, this 2-ketoacid undergoes a metal-dependent reduction by NADPH to yield (R)-2,3-dihydroxy-isovalerate.
  Evidence for the pathway: by sequence model
